TLR signalling pathways: All TLRs except TLR3 share a common initial signalling pathway through MyD88 to the IRAK1/2/4TRAF6 complex
Modulation of Toll-Like Receptor Activity by Leukocyte Ig-Like Receptors and Their Effects during Bacterial Infection. Louise E. Pilsbury, et al. Mediators Inflamm. 2010;2010:536478. PMC2903975, F1

TLR signalling pathways: All TLRs except TLR3 share a common initial signalling pathway through MyD88 to the IRAK1/2/4TRAF6 complex. TLR3 uses TRIF to activate the IRAK1/2/4TRAF6 complex. From here, TLR1–6 are able to signal via MAPK and NEMO to activate API and NF-κB, respectively, and promote transcription of proinflammatory cytokines. TLR8 also follows the same pattern but is only able to signal via NEMO, not MAPK. TLR7/9 are also able to activate NEMO and additionally IKK-α to promote IFN-α production. In addition to the MAPK and NEMO pathways, TLR3 is also able to signal via TRAF3 to promote IFN-β production [–].

Possible Homo sapiens genes, matched automatically to the figure's text: TIRAP, MYD88, IRAK4, IRAK2, TRAF6, TAB2, TRAF3, IRF3, IRF7, TLR4, TLR3, TLR5, TLR1, TLR2, TLR6, TLR8, TLR7, TLR9
